# CTTNBP2
Type: protein
Organism: Homo sapiens
Identifier: Q8WZ74
Protein name: Cortactin-binding protein 2

Targets:
CTTNBP2 up-regulates the activity of CTTN by binding. PMID 22262902
CTTNBP2 up-regulates the activity of SHANK3 by binding. PMID 35562389